SLC25A6 (Homo sapiens): relations recorded in Comparative Toxicogenomics Database
This database curates links between chemicals and genes. Its gene-to-gene pairs are inferred by rule, often only because both genes are linked to the same chemical, so the cited papers may not show a direct effect.

SLC25A6 has its expression controlled by FGF2 [PMID 37664457].
SLC25A6 is affected by 17beta-hydroxy-17-methylestra-4,9,11-trien-3-one [PMID 17220478]; Bisphenol B [PMID 34186270]; CD437 [PMID 12958071, 26746582]; N(alpha)-methyl-L-tryptophan [PMID 31054353]; N-methyl-4-phenylpyridinium [PMID 24675778]; Selenium [PMID 19244175]; Vitamin E [PMID 19244175]; all-trans-retinoic acid [PMID 33167477]; aristolochic acid A [PMID 33212167]; azoxystrobin [PMID 33512557]; benzatropine [PMID 34122009]; benzene [PMID 20036648]; bisphenol A [PMID 25181051, 30903817, 33376534, 37567409]; bisphenol F [PMID 34186270]; chloropicrin [PMID 26352163]; closantel [PMID 26746582]; clozapine [PMID 34122009]; cobalt dichloride [PMID 17553155]; crocidolite asbestos [PMID 29523930]; deguelin [PMID 33512557]; deoxynivalenol [PMID 31863870, 35307453]; diuron [PMID 35967413]; dopamine [PMID 24675778]; ivermectin [PMID 32959892]; nickel sulfate [PMID 22714537].
SLC25A6 is affected by paracetamol [PMID 25704631]; perfluorohexanesulfonic acid [PMID 25812627]; perfluorononanoic acid [PMID 25812627]; perfluorooctane-1-sulfonic acid [PMID 25812627]; perfluorooctanoic acid [PMID 25812627]; pinostrobin [PMID 37777166]; potassium chromate [PMID 22714537]; rotenone [PMID 33512557]; temozolomide [PMID 31758290]; uranium atom [PMID 15672453]; valproic acid [PMID 29154799].
SLC25A6 is in a complex with NDRG1.